Molecular Mechanisms of the Convergent Adaptation of Bathypelagic and Abyssopelagic Fishes
Molecular Mechanisms of the Convergent Adaptation of Bathypelagic and Abyssopelagic Fishes. Jing Bo, et al. Genome Biol Evol. 2022 Aug;14(8):evac109. PMC9348623, F6

(A) Schematic diagram of a rod, and Grk1 phosphorylates rhodopsin in the rod out segments. Light activates Rho, and the chromophore changes from 11-cis-retinal to all-trans-retinal. Activated Rho (Rho*) binds Gt to hydrolyze cGMP to GMP, reducing the concentration of cGMP in rod cytoplasm and closing the cGMP gated channel. To terminate the phototransduction, Rho* is phosphorylated by Grk1 and the subsequent binding of Arr. (B) Schematic showing a cell responding to mechanical force. The actin cell skeleton is connected to the ECM and Vcl, and the focal adhesion is formed. The focal adhesion can regulate cellular shape and motility. Focal adhesion kinase is responsible for the binding of integrin-associated protein, such as paxillin and Scr. Scr can activate the expression of downstream genes through the PI3K signaling pathway. Rho, rhodopsin; Gt, transducing; Arr, arrestin; ECM, extracellular matrix.

Candidate Homo sapiens genes, from OCR of the figure and alias matching: RHO, GRK1, SRC
Candidate Mus musculus genes, from OCR of the figure and alias matching: Rho, Grk1, Src
